MNXR142801: Dolichol kinase, human (liver)

Reaction: 10 CDP (MNXM1102191) + Dolichol phosphate, human liver homolog (MNXM145597) = 10 CTP (MNXM1103718) + di-trans,poly-cis-dolichol (MNXM147098)
Not balanced or not checked.
Compounds:
- CDP (MNXM1102191; chebi:58069), C9H12N3O11P2, charge -3, SMILES NC1=NC(=O)N([C@@H]2O[C@H](COP(=O)([O-])OP(=O)([O-])[O-])[C@@H](O)[C@H]2O)C=C1
- Dolichol phosphate, human liver homolog (MNXM145597; biggM:dolp__L)
- CTP (MNXM1103718; chebi:37563), C9H12N3O14P3, charge -4, SMILES NC1=NC(=O)N([C@@H]2O[C@H](COP(=O)([O-])OP(=O)([O-])OP(=O)([O-])[O-])[C@@H](O)[C@H]2O)C=C1
- di-trans,poly-cis-dolichol (MNXM147098; chebi:16091), C25H44O, charge 0, SMILES CC(C)=CCC/C(C)=C/CC/C(C)=C/CC/C(C)=C\CCC(C)CCO

The same reaction in each source database:
- BiGG DOLK_L (Dolichol kinase, human (liver)): CDP C9H12N3O11P2 + H+ + 0.1 Dolichol phosphate, human liver homolog = CTP C9H12N3O14P3 + 0.1 Dolichol, human liver homolog
